Hypothesis that Prevotella may improve MASLD by enhancing carbon metabolism and BCAA metabolism after supplementation with NADOn the one hand, Prevotella encodes all the enzymes required for the Embden meyerhof pathway
NAD metabolic therapy in metabolic dysfunction-associated steatotic liver disease: Possible roles of gut microbiota. Xinyi Lu, et al. iScience. 2024 Mar 15;27(3). PMC10884928, F2

The hypothesis that Prevotella may improve MASLD by enhancing carbon metabolism and BCAA metabolism after supplementation with NADOn the one hand, Prevotella encodes all the enzymes required for the Embden meyerhof pathway. The succinate produced by enhanced carbon metabolism can undergo glucose neogenesis through Prevotella, while Phosphoenolpyruvate (PEP) or Pyruvate can participate in the liver TCA cycle and regulate the NAD+/NADH ratio. On the other hand, Prevotella contains BCAA biosynthesis genes, which can be converted into metabolic intermediates in the TCA cycle through skeletal muscle and liver metabolism, and further regulate the NAD+/NADH ratio. Therefore, specific microorganisms such as Prevotella may play a unique role in using NAD supplements to improve MASLD. (Created with BioRender.com)

Possible Homo sapiens genes, matched automatically to the figure's text: GBA1, GBA1LP, GBA3, ATP8A2, BRCA2, FANCD2, PSEN1, RASA1, RGS6, PAEP, PREP, PTPN22, ARID4B
